MNXR136669: N-Acetyl-D-Galactosamine transport in via proton symport

Reaction: PMF [side 1] + Beta Methylglucoside [side 1] = PMF [side 2] + Beta Methylglucoside [side 2]
Mass and charge balanced. Transport between compartments.

The same reaction in each source database:
- ModelSEED rxn11397 (N-Acetyl-D-Galactosamine transport in via proton symport): H+ [outside] + beta-Methylglucoside [outside] = H+ [inside] + beta-Methylglucoside [inside]
